MNXR201892: reaction in the MetaNetX namespace

Reaction: holo-[peptidyl-carrier protein] + beta-alanyl-dopamine = beta-alanyl-[peptidyl-carrier protein] + dopamine
Not balanced or not checked.

The same reaction in each source database:
- Rhea 73363: beta-alanyl-[peptidyl-carrier protein] + dopamine = beta-alanyl-dopamine + holo-[peptidyl-carrier protein] + H(+)
